cystatin-M
KEGG ortholog K13902
Symbol: CST6

Diseases
Hypohidrotic ectodermal dysplasia (H00651)

Functional classification
KEGG Orthology (KO) > Brite Hierarchies > Protein families: metabolism > Peptidases and inhibitors
Peptidases and inhibitors > Peptidase inhibitors > Family I25: cystatin family

Genes in model organisms
Homo sapiens (human): CST6
Mus musculus (house mouse): Cst6
Rattus norvegicus (rat): Cst6

Cross-references
GO: 0004869

References
Sotiropoulou G et al. Identification, cloning, and characterization of cystatin M, a novel cysteine proteinase inhibitor, down-regulated in breast cancer. J Biol Chem 272:903-10 (1997) PMID:8995380
Kordis D and Turk V. Phylogenomic analysis of the cystatin superfamily in eukaryotes and prokaryotes. BMC Evol Biol 9:266 (2009) doi:10.1186/1471-2148-9-266
